# MARS1
Organism: Homo sapiens

Complexes listed under this subunit:
- EEF1E1, MARS1 [PDB; PDB:4bvx, PDB:4bl7, PDB:4bvy]